C. elegans tol-1 receptor activity
Organism: Caenorhabditis elegans
Type: Gene Ontology causal activity model
Gene products: tol-1

Activities:
1. signaling receptor activity, enabled by tol-1 [GO_REF:0000036]